Pathway: malonyl-CoA biosynthesis
Organism: Bacillus pumilus (strain SAFR-032)

Class: Lipid metabolism

Sub-pathway: malonyl-CoA from acetyl-CoA
Step 1 of 1: Acetyl-coenzyme A carboxylase carboxyl transferase subunit beta, gene accD (BPUM_2564), UniProt A8FG57, EC 2.1.3.15
  N(6)-carboxybiotinyl-L-lysyl-[protein] + acetyl-CoA = N(6)-biotinyl-L-lysyl-[protein] + malonyl-CoA [RHEA:54728]
  Cofactors: Zn(2+)
  Location: Cytoplasm
  Evidence for the pathway: by sequence model
